LRRK2 and inflammatory signalling
LRRK2 regulation of immune-pathways and inflammatory disease. Rebecca L. Wallings, et al. Biochem Soc Trans. 2019 Dec 20;47(6):1581-1595. PMC6925522, F2

(A) LRRK2 regulates Mycobacterium tuberculosis control and phagocytosis via PI3K complex and Rubicon inhibition. (B) LRRK2 regulates inflammation in response to Salmonella by forming a complex with and phosphorylating the NLRC4 inflammasome, modulating IL-1β production. (C) LRRK2 interacts with the NRON complex, mediating NFAT translocation and LPS-induced inflammation. (D) LRRK2 lies downstream of the Dectin-1 receptor and modulates NF-κB-signalling via TRAF6 and TANK1 interaction. (E) LRRK2 mediates NF-κB-signalling via PKA inhibition. (F) LRRK2 phosphorylates RCAN1 regulating NF-κB and NFAT signalling (G) LRRK2 phosphorylates key components of the MAPK pathway, MAP2K3/6 and MAP2K4/7, leading to p38 and JNK nuclear translocation and increased inflammatory responses.

Candidate Homo sapiens genes, from OCR of the figure and alias matching: TNF, TLR4, NRON, TRAF6, LRRK2, NAIP, RCAN1, NLRC4, IL1B
